Hierarchy: Drug Groups (part 7 of 10)
KEGG BRITE hierarchy br08330

Hormonal agent:
  D05025 Mibolerone
  D05174 Nisterime acetate
  D05837 Silandrone
DG01666 Progesterone receptor agonist
  DG00456 Norethisterone
    D00182 Norethindrone
    D00953 Norethindrone acetate
    D08285 Norethisterone enantate
  D01580 Lynestrenol
  D00950 Levonorgestrel
  D05679 Quingestanol acetate
  DG00457 Megestrol
    D08167 Megestrol
    D00952 Megestrol acetate
  DG00458 Medroxyprogesterone
    D08166 Medroxyprogesterone
    D00951 Medroxyprogesterone acetate
  D07220 Norgestrienone
  D04104 Etonogestrel
  D02367 Desogestrel
  D01159 Gestonorone caproate
  DG00467 Hydroxyprogesterone
    D08052 Hydroxyprogesterone
    D00949 Hydroxyprogesterone caproate
    D08053 Hydroxyprogesterone 17alfa-acetate
  D00066 Progesterone
  D01217 Dydrogesterone
  D04885 Medrogestone
  DG00468 Nomegestrol
    D07222 Nomegestrol
    D08281 Nomegestrol acetate
  D07223 Demegestone
  DG00469 Chlormadinone
    D07670 Chlormadinone
    D01299 Chlormadinone acetate
  D08431 Promegestone
  D03799 Dienogest
  D01374 Allylestrenol
  DG00470 Etynodiol
    D07939 Etynodiol
    D01294 Ethynodiol diacetate
  D00289 Danazol
  D00954 Norgestrel
  D02840 Altrenogest
  D04316 Gestodene
  D05003 Methynodiol diacetate
  D05209 Norgestimate
  D08429 Proligestone
DG02006 Testosterone
  D00327 Fluoxymesterone
  D00408 Methyltestosterone
  DG00460 Testosterone
    D00075 Testosterone
    D00957 Testosterone cypionate
    D00958 Testosterone enanthate
    D00959 Testosterone propionate
    D06085 Testosterone ketolaurate
    D06086 Testosterone phenylacetate
    D06087 Testosterone undecanoate
    D08573 Testosterone decanoate
    D08574 Testosterone phenylpropionate
DG01953 Thyroid preparation
  DG01608 Thyroid hormone replenisher
    D07214 Tiratricol
    DG00510 Levothyroxine
      D08125 Levothyroxine
      D01010 Levothyroxine sodium
      D11113 Levothyroxine sodium
    DG01372 Liothyronine
      D08128 Liothyronine
      D01011 Liothyronine sodium
      D08129 Liothyronine hydrochloride
    DG01993 Thyroid
      D06482 Thyroid
      D01012 Dried thyroid
  D11602 Resmetirom
  D00361 Liotrix
  D09381 Sobetirome
  D13273 Elunetirom
DG01934 Antithyroid agent
  D07231 Methylthiouracil
  D00562 Propylthiouracil
  D07519 Benzylthiouracil
  D07616 Carbimazole
  D00401 Methimazole
  D07232 Potassium perchlorate
  D08659 3,5-Dibromo-L-tyrosine
DG01629 Adrenocorticotropic hormone (ACTH)
  DG00492 Corticotropin
    D00146 Corticotropin
    D03593 Corticotropin zinc hydroxide
    D06544 Corticotropin, repository
  DG00493 Tetracosactide
    D00284 Cosyntropin
    D02105 Tetracosactide acetate
  D07417 Alsactide
  D05827 Seractide acetate
  DG01344 Giractide
    D09937 Giractide
    D09801 Giractide acetate
DG01661 Parathyroid hormone and parathyroid hormone-related protein analog
  DG00512 Teriparatide
    D06078 Teriparatide
    D03358 Teriparatide acetate
    D06546 Teriparatide acetate
  D05364 Parathyroid hormone (human)
  DG03050 Abaloparatide
    D10885 Abaloparatide
    D11563 Abaloparatide acetate
  D12395 Palopegteriparatide
  D05821 Semparatide acetate
  D12805 Eneboparatide
  D13215 Canvuparatide
DG03170 Growth hormone receptor agonist
  D02691 Somatropin
  D05884 Somatrem
  D11194 Somapacitan
  D11486 Lonapegsomatropin
DG01961 Prostaglandin derivative
  DG01611 Prostaglandin E1 derivative
    D00419 Misoprostol
    DG01271 Limaprost
      D02722 Limaprost
      D02860 Limaprost alfadex
    DG00239 Alprostadil
      D00180 Alprostadil
      D02705 Alprostadil alfadex
    D02073 Gemeprost
    D01869 Ornoprostil
    D02723 Ecraprost
    D03187 Butaprost
    D05732 Rioprostil
  DG01959 Prostaglandin E2 derivative
    D01891 Enprostil
    DG00448 Dinoprostone
      D00079 Dinoprostone
      D03269 Dinoprostone betadex
    D02725 Sulprostone
  DG01810 Prostacycline derivative
    DG00157 Epoprostenol
      D00106 Epoprostenol
      D01337 Epoprostenol sodium
    DG00158 Iloprost
      D02721 Iloprost
      D08065 Iloprost tromethamine
    DG00160 Beraprost
      D02720 Beraprost
      D01551 Beraprost sodium
    DG00161 Treprostinil
      D06213 Treprostinil
      D08628 Treprostinil monosodium salt
      D10430 Treprostinil diolamine
      D12005 Treprostinil palmitil
      D12629 Treprostinil phosphate
    D01188 Pimilprost
    D02048 Clinprost
    D03522 Ciprostene calcium
  DG01960 Prostaglandin F derivative
    DG00447 Dinoprost
      D00081 Dinoprost
      D01352 Dinoprost tromethamine
    DG00449 Carboprost
      D02343 Carboprost
      D00682 Carboprost tromethamine
      D03399 Carboprost methyl
    D00356 Latanoprost
    DG01139 Unoprostone
      D08661 Unoprostone
      D01452 Isopropyl unoprostone
    DG03267 Bimatoprost
      D02724 Bimatoprost
      D12599 Bimatoprost grenod
    D01964 Travoprost
    D06274 Tafluprost
    D10441 Latanoprostene bunod
    D12617 Sepetaprost
    D02719 Rosaprostol
    D08591 Tiaprost

Vitamin and mineral:
DG01604 Retinol derivative
  DG00123 Retinol (vit A)
    D06543 Vitamin A
    D00164 Retinol palmitate
    D01621 Retinol acetate
    D08477 Retinol propionate
  D01132 Tazarotene
  D00316 Etretinate
  D02754 Acitretin
  DG00433 Tretinoin
    D00094 Tretinoin
    D01516 Tretinoin tocoferil
  D01112 Adapalene
  DG00434 Isotretinoin
    D00348 Isotretinoin
    D04636 Isotretinoin anisatil
  D05082 Motretinide
  D11225 Trifarotene
  D02815 Alitretinoin
  D03106 Bexarotene
  D09365 Palovarotene
  D03894 Doretinel
  D05402 Pelretin
  D04162 Fenretinide
  D06406 Peretinoin
DG01692 Chelator
  DG01691 Iron chelator
    DG01159 Deferoxamine
      D03670 Deferoxamine
      D01186 Deferoxamine mesylate
      D07780 Deferoxamine hydrochloride
    D07416 Deferiprone
    D03669 Deferasirox
    DG01736 Deferitazole
      D10388 Deferitazole
      D10389 Deferitazole Magnesium
    D08899 Deferitrin
  DG03071 Trientine
    D00736 Trientine hydrochloride
    D11649 Trientine tetrahydrochloride
  DG03249 Thiomolibdic acid
    D12485 Tiomolibdic acid
    D09681 Tiomolibdate diammonium
    D11915 Tiomolibdate choline
  DG00763 Penicillamine
    D00496 Penicillamine
    D08330 Penicillamine hydrochloride
  DG01152 Edetate
    D00052 Edetic acid
    D00571 Edetate calcium disodium anhydrous
    D01802 Edetate disodium
    D03943 Edetate calcium disodium
    D03944 Edetate dipotassium
    D03945 Disodium edetate
    D03946 Edetate sodium
    D03947 Edetate trisodium
    D07934 Edetate calcium disodium
    D07935 Dicobalt edetate
  D05419 Pentetate calcium trisodium

Gastrointestinal agent:
DG01975 Agents for peptic ulcer
  DG01954 Antacid
    DG01680 Aluminum compounds antacid
      D02416 Aluminum hydroxide
      D02807 Algeldrate
      D02862 Aluminum phosphate
      D03827 Dihydroxyaluminum sodium carbonate
      D02012 Dihydroxyaluminum aminoacetate
      DG01872 Aluminum silicate
        D03236 Synthetic aluminum silicate
        D03237 Natural aluminum silicate
      D04393 Aluminum hydroxide and magnesium hydroxide
    D01446 Magnesium carbonate
    D01167 Magnesium oxide
    D00731 Magnesium hydroxide
    DG01996 Magnesium silicate
      D03271 Magnesium trisilicate
      D04839 Magnesium silicate
    D00932 Calcium carbonate
    D03309 Calcium silicate
    D04832 Magaldrate
    D02821 Almagate
    D03238 Hydrotalcite
    D07419 Almasilate
    D07587 Bismuth subcitrate
    D07584 Attapulgite
    D01203 Sodium bicarbonate
    D04836 Magnesium phosphate
    D00728 Bismuth subsalicylate
    D02844 Aluminum carbonate, basic
    D05579 Potassium glucaldrate
    D07610 Carbaldrate
    D02819 Almadrate sulfate
    D03131 Bismuth, [milk of]
    D06436 Silodrate
    D08875 Bismuth citrate
    D09812 Bismuth magnesium aluminosilicate
  DG01481 Histamine receptor H2 antagonist
    DG00017 Cimetidine
      D00295 Cimetidine
      D03503 Cimetidine hydrochloride
    DG00018 Ranitidine
      D00422 Ranitidine
      D00673 Ranitidine hydrochloride
      D05699 Ranitidine bismuth citrate
    D00318 Famotidine
    D00440 Nizatidine
    D07072 Niperotidine
    DG00019 Roxatidine
      D08494 Roxatidine
      D01467 Roxatidine acetate hydrochloride
      D08495 Roxatidine acetate
    D01131 Lafutidine
    DG01225 Oxmetidine
      D05306 Oxmetidine hydrochloride
      D05307 Oxmetidine mesylate
    D01193 Osutidine
    D01698 Dalcotidine
    D01861 Pibutidine hydrochloride
    D03889 Donetidine
    D04098 Etintidine hydrochloride
    D04494 Icotidine
    D04680 Lavoltidine succinate
    D04794 Lupitidine hydrochloride
    D05004 Metiamide
    D05939 Sufotidine
    D06157 Tiotidine
    D06355 Zaltidine hydrochloride
  DG01646 Proton pump inhibitor (PPI)
    DG00020 Omeprazole
      D00455 Omeprazole
      D01207 Omeprazole sodium
      D05261 Omeprazole sodium injection
      D05259 Omeprazole magnesium
    DG00021 Pantoprazole
      D05353 Pantoprazole
      D02593 Pantoprazole sodium
    D00355 Lansoprazole
    DG00022 Rabeprazole
      D08463 Rabeprazole
      D00724 Rabeprazole sodium
    DG00023 Esomeprazole
      D07917 Esomeprazole
      D01984 Esomeprazole magnesium
      D04056 Esomeprazole sodium
      D09339 Esomeprazole potassium
      D10120 Esomeprazole strontium
      D11114 Esomeprazole magnesium dihydrate
    DG03298 Dexlansoprazole
      D08903 Dexlansoprazole
      D12816 Dexlansoprazole sesquihydrate
    DG03104 Vonoprazan
      D11784 Vonoprazan
      D10466 Vonoprazan fumarate
    D12246 Tegoprazan
    D13012 Fexuprazan
    D13013 Ilaprazole
    D13240 Zastaprazan
    DG03371 Linaprazan
      D13197 Linaprazan glurate
      D13198 Linaprazan glurate hydrochloride
    D01920 Tenatoprazole
    D05722 Revaprazan hydrochloride
    D05900 Timoprazole
    D05901 Picoprazole
    D05906 Leminoprazole
    D09837 Penaprazole sodium hydrate
  DG02008 Gastric mucosal protectant
    DG00025 Sucralfate
      C07314 Sucralfate
      D00446 Sucralfate
    D00177 Methylmethionine sulfonium chloride
    D01529 Gefarnate
    D01306 Troxipide
    DG00028 Alginic acid
      D02324 Alginic acid
      D03336 Sodium alginate
      D08977 Potassium alginate
    D01121 Rebamipide
    D01827 Teprenone
    D00015 Glutamine
    D02706 Sodium gualenate hydrate
    DG01869 Ecabet
      D07885 Ecabet
      D01991 Ecabet sodium hydrate
    DG01870 Cetraxate
      D07663 Cetraxate
      D02266 Cetraxate hydrochloride
    DG01871 Irsogladine
      D08087 Irsogladine
      D01658 Irsogladine maleate
    DG01877 Benexate
      D07506 Benexate
      D02452 Benexate hydrochloride betadex
    D01611 Polaprezinc
    D01956 Sofalcone
    D02033 Aldioxa
    D03366 Egualen sodium hydrate
    D04363 Azulene sulfonate sodium and L-glutamine
    D04372 Deproteinized serum
  D00419 Misoprostol
  D01891 Enprostil
  DG00026 Pirenzepine
    D08389 Pirenzepine
    D01297 Pirenzepine hydrochloride
    D05276 Pirenzepine hydrochloride hydrate
  D01818 Proglumide
  DG00034 Piperidolate
    D08382 Piperidolate
    D01165 Piperidolate hydrochloride
  DG00035 Propantheline
    C07506 Propantheline
    D00481 Propantheline bromide
  D01377 Prifinium bromide
  DG00041 Timepidium bromide
    C12768 Timepidium bromide
    D02535 Timepidium bromide hydrate
  D01451 Scopolamine butylbromide
  DG00299 Oxetacaine
    D01152 Oxethazaine
    D08311 Oxetacaine hydrochloride
  DG01149 Guaiazulen
    D01037 1,4-Dimethyl-7-isopropylazulene
    D02075 Sodium gualenate
    D02706 Sodium gualenate hydrate
  D01491 Butropium bromide
  D01875 Tiquizium bromide
  D01803 Plaunotol
  D01815 Oxapium iodide
  D01869 Ornoprostil
DG01763 Propulsive
  DG00055 Metoclopramide
    D00726 Metoclopramide
    D02213 Metoclopramide hydrochloride
    D05008 Metoclopramide hydrochloride
  DG00056 Cisapride
    D00274 Cisapride
    D02092 Cisapride
  DG00057 Domperidone
    D01745 Domperidone
    D07868 Domperidone maleate
  D07101 Bromopride
  DG00058 Alizapride
    D07102 Alizapride
    D07563 Alizapride hydrochloride
  DG00059 Clebopride
    D03534 Clebopride
    D01742 Clebopride malate
  DG01395 Itopride
    D08094 Itopride
    D02729 Itopride hydrochloride
  DG01520 Cinitapride
    D07700 Cinitapride
    D07701 Cinitapride tartrate
  DG01285 Mosapride
    D01994 Mosapride citrate hydrate
    D08236 Mosapride
  DG01335 Naronapride
    D09933 Naronapride
    D09934 Naronapride dihydrochloride
  D03662 Dazopride fumarate
  D05348 Pancopride
  D06353 Zacopride hydrochloride
  D06396 Renzapride
  D12157 Felcisetrag
DG01770 Laxative
  DG00068 Oxyphenisatine
    D08326 Oxyphenisatine
    D05320 Oxyphenisatin acetate
  DG00069 Bisacodyl
    D00245 Bisacodyl
    D03129 Bisacodyl tannex
  D07107 Dantron
  DG00070 Phenolphthalein
    D05456 Phenolphthalein
    D06516 Phenolphthalein, yellow
  DG00071 Castor oil
    D06462 Castor oil
    D03418 Aromatic castor oil
  D02171 Sennosides
  D04396 Cascara sagrada
  DG00072 Sodium picosulfate
    C13072 Sodium picosulfate
    D01612 Sodium picosulfate hydrate
  D04996 Methylcellulose
  D03306 Calcium polycarbophil
  D01446 Magnesium carbonate
  D01167 Magnesium oxide
  D01108 Magnesium sulfate
  D00352 Lactulose
  DG00075 Sodium sulfate
    D01732 Anhydous sodium sulfate
    D05877 Sodium sulfate
  D01721 Pentaerythritol tetranitrate
  D00028 Glycerin
  D06618 Methylnaltrexone bromide
  D02878 Alvimopan
  DG00078 Naloxegol
    D10479 Naloxegol
    D10375 Naloxegol oxalate
  DG01342 Naldemedine
    D10188 Naldemedine
    D10478 Naldemedine tosylate
  D04790 Lubiprostone
  DG00079 Linaclotide
    D09355 Linaclotide
    D06612 Linaclotide acetate
  DG00080 Prucalopride
    D09205 Prucalopride
    D10152 Prucalopride succinate
  DG01772 Carmellose
    D07622 Carmellose
    D01544 Carboxymethylcellulose sodium
    D03400 Carmellose calcium
DG01956 Bile acid preparation
  D00163 Chenodiol
  D00734 Ursodiol
  D10699 Cholic acid
  D09360 Obeticholic acid
  D13241 Norucholic acid
  D01693 Dehydrocholic acid
DG01489 5-HT3-receptor antagonist
  DG00046 Alosetron
    D07129 Alosetron
    D02829 Alosetron hydrochloride
  DG00047 Cilansetron
    D03495 Cilansetron
    D03496 Cilansetron hydrochloride
  DG00055 Metoclopramide
    D00726 Metoclopramide
    D02213 Metoclopramide hydrochloride
    D05008 Metoclopramide hydrochloride
  DG00060 Ondansetron
    D00456 Ondansetron
    D00678 Ondansetron hydrochloride hydrate
  DG00061 Granisetron
    D04370 Granisetron
    D00677 Granisetron hydrochloride
  DG00062 Tropisetron
    D02130 Tropisetron
    D02041 Tropisetron hydrochloride
  DG00063 Dolasetron
    D07867 Dolasetron
    D00725 Dolasetron mesylate
  DG00064 Palonosetron
    D07175 Palonosetron
    D05343 Palonosetron hydrochloride
  D07218 Metergoline
  DG02838 Mirtazapine
    D00563 Mirtazapine
    D11056 Mirtazapine hydrate
  DG00965 Vortioxetine
    D10184 Vortioxetine
    D10185 Vortioxetine hydrobromide
    D12544 Vortioxetine hemihydrobromide
  DG01239 Ramosetron
    D08466 Ramosetron
    D02016 Ramosetron hydrochloride
  DG01240 Itasetron
    D04642 Itasetron
    D09749 Itasetron hydrochloride hydrate
  DG01311 Tedatioxetine
    D10170 Tedatioxetine
    D10171 Tedatioxetine hydrobromide
  DG01521 Azasetron
    D07481 Azasetron
    D01613 Azasetron hydrochloride
  D02632 Indisetron hydrochloride
  D03060 Batanopride hydrochloride
  D03662 Dazopride fumarate
  D05348 Pancopride
  D06253 Tropanserin hydrochloride
  D06353 Zacopride hydrochloride
  D06396 Renzapride
DG01559 5-HT4-receptor antagonist
  DG00081 Tegaserod
    D06056 Tegaserod
    D02730 Tegaserod maleate
  D05471 Piboserod hydrochloride
  D05941 Sulamserod hydrochloride
DG01762 Antiemetic
  DG00057 Domperidone
    D01745 Domperidone
    D07868 Domperidone maleate
  DG00060 Ondansetron
    D00456 Ondansetron
    D00678 Ondansetron hydrochloride hydrate
  DG00061 Granisetron
    D04370 Granisetron
    D00677 Granisetron hydrochloride
  DG00062 Tropisetron
    D02130 Tropisetron
    D02041 Tropisetron hydrochloride
  DG00063 Dolasetron
    D07867 Dolasetron
    D00725 Dolasetron mesylate
  DG00064 Palonosetron
    D07175 Palonosetron
    D05343 Palonosetron hydrochloride
  DG00065 Scopolamine
    D00138 Scopolamine
    D02071 Scopolamine hydrobromide
  D07103 Cerium oxalate
  D01942 Chlorobutanol
  D05010 Metopimazine
  D00306 Dronabinol
  D05099 Nabilone
  DG00066 Aprepitant
    D02968 Aprepitant
    D10895 Fosaprepitant
    D06597 Fosaprepitant dimeglumine
  D06574 Casopitant mesylate
  DG01868 Rolapitant
    D10742 Rolapitant
    D08988 Rolapitant hydrochloride
  DG01239 Ramosetron
    D08466 Ramosetron
    D02016 Ramosetron hydrochloride
  DG01521 Azasetron
    D07481 Azasetron
    D01613 Azasetron hydrochloride
  DG02843 Netupitant
    D05152 Netupitant
    D11065 Fosnetupitant
    D11370 Fosnetupitant chloride hydrochloride
  D02632 Indisetron hydrochloride
  DG01240 Itasetron
    D04642 Itasetron
    D09749 Itasetron hydrochloride hydrate
  DG01783 Benzamide type antiemetic
    DG00055 Metoclopramide
      D00726 Metoclopramide
      D02213 Metoclopramide hydrochloride
      D05008 Metoclopramide hydrochloride
    D07101 Bromopride
    DG00058 Alizapride
      D07102 Alizapride
      D07563 Alizapride hydrochloride
    DG00059 Clebopride
      D03534 Clebopride
      D01742 Clebopride malate
    DG01520 Cinitapride
      D07700 Cinitapride
      D07701 Cinitapride tartrate
    DG01671 Trimethobenzamide
      D08643 Trimethobenzamide
      D02733 Trimethobenzamide hydrochloride
    D03060 Batanopride hydrochloride
    D03662 Dazopride fumarate
    D05348 Pancopride
    D06353 Zacopride hydrochloride
    D06396 Renzapride
  D01838 Fabesetron hydrochloride
  D02606 Pipamazine
  D03073 Bemesetron
  D04207 Flumeridone
  D04294 Galdansetron hydrochloride
  D04821 Lurosetron mesylate
DG01705 Anoretic
  DG01704 Phenethylamine anorexic
    DG00102 Phentermine
      D05458 Phentermine
      D05459 Phentermine hydrochloride
    DG00103 Fenfluramine
      D07945 Fenfluramine
      D04148 Fenfluramine hydrochloride
    DG00104 Amfepramone
      D07444 Amfepramone
      D03801 Diethylpropion hydrochloride
    DG00105 Dexfenfluramine
      D07805 Dexfenfluramine
      D03713 Dexfenfluramine hydrochloride
    D07114 Etilamfetamine
    DG00106 Cathine
      D07627 Cathine
      D07628 Cathine hydrochloride
    D07115 Clobenzorex
    DG00107 Mefenorex
      D07891 Mefenorex
      D04893 Mefenorex hydrochloride
    DG00108 Sibutramine
      D08513 Sibutramine
      D02571 Sibutramine hydrochloride
    DG00121 Benfluorex
      D07192 Benfluorex
      D07508 Benfluorex hydrochloride
    DG01537 Phendimetrazine
      D08347 Phendimetrazine
      D02080 Phendimetrazine tartrate
      D08348 Phendimetrazine hydrochloride
    DG01755 Benzfetamine
      D07514 Benzfetamine
      D07515 Benzfetamine hydrochloride
    DG01536 Fenproporex
      D07947 Fenproporex
      D07948 Fenproporex hydrochloride
    D02702 Talibegron hydrochloride
    D02926 Amphecloral
    D03476 Chlorphentermine hydrochloride
    D03566 Clortermine hydrochloride
    D04205 Fludorex
    D04704 Levamfetamine succinate
    D05454 Phenmetrazine hydrochloride
    D12707 Brolamfetamine
  DG01754 Cannabinoid receptor inverse agonist
    D05731 Rimonabant
    DG01351 Otenabant
      D09362 Otenabant
      D09363 Otenabant hydrochloride
    D09009 Taranabant
    D09349 Ibipinabant
    D10314 Giminabant
  D00367 Mazindol
  D02909 Aminorex
  D03552 Clominorex
  D04150 Fenisorex
  D04210 Fluminorex
DG01607 Vitamin D derivatives
  DG01606 Activated vitamin D3
    D01518 Alfacalcidol
    D00129 Calcitriol
    DG00394 Calcipotriol
      D01125 Calcipotriene
      D10198 Calcipotriol hydrate
    DG00395 Tacalcitol
      D08554 Tacalcitol
      D01472 Tacalcitol hydrate
    D01098 Maxacalcitol
    D01662 Falecalcitriol
    D07578 Eldecalcitol
  D00187 Ergocalciferol
  D00299 Dihydrotachysterol
  D00188 Cholecalciferol
  D00122 Calcifediol
  D00930 Paricalcitol
  D01009 Doxercalciferol
  D00628 Secalciferol
  D03930 Ecalcidene
  D08868 Becocalcidiol
  D09928 Lunacalcipol
  D09019 Tisocalcitate
DG01979 Magnesium containing preparation
  D01446 Magnesium carbonate
  D01167 Magnesium oxide
  D00731 Magnesium hydroxide
  DG01996 Magnesium silicate
    D03271 Magnesium trisilicate
    D04839 Magnesium silicate
  DG00139 Magnesium chloride
    C07755 Magnesium chloride
    D04834 Magnesium chloride
  D01108 Magnesium sulfate
  D04835 Magnesium gluconate
  D03265 Magnesium citrate
  D02026 Magnesium L-aspartate
  D08263 Magnesium pidolate
DG01980 Calcium
  DG00134 Calcium phosphate
    D00937 Calcium phosphate, dihydrate, dibasic
    D00938 Tricalcium phosphate
    D03302 Anhydrous diabasic calcium phosphate
    D03303 Calcium phosphate, tribasic
    D06437 Anhydrous dibasic calcium phosphate
  D03294 Calcium glubionate
  DG00135 Calcium gluconate
    D00935 Calcium gluconate
    D05463 Calcium gluconate hydrate
  D00932 Calcium carbonate
  DG00136 Calcium lactate
    D00936 Calcium lactate
    D02254 Calcium lactate hydrate
  DG00137 Calcium chloride
    C08130 Calcium chloride anhydrous
    D02256 Calcium chloride
  DG02889 Gluceptate
    D00934 Calcium gluceptate
    D04330 Gluceptate sodium
  D00933 Calcium citrate
  D03309 Calcium silicate
  D03306 Calcium polycarbophil
  D01598 Calcium L-aspartate hydrate
  DG01299 Calcium acetate
    D00931 Calcium acetate
    D02257 Calcium acetate
DG02017 Potassium
  D02060 Potassium chloride
  D02077 Potassium bicarbonate
  D01298 Potassium gluconate
  D01154 Potassium acetate
  D04948 Potassium L-aspartate

Respiratory system agent:
DG01616 Xanthine derivative
  DG01610 Xanthine-type cardiotonics
    D07151 Cafedrine
    D07155 Theodrenaline
    D07933 Etofylline
  DG01614 Xanthine-type vasodilator
    D07174 Pentifylline
    D06334 Xanthinol niacinate
    D00501 Pentoxifylline
    D05125 Naxifylline
    D08989 Rolofylline
    D09684 Tonapofylline
  DG01612 Xanthine-type central nervous system stimulant
    DG00971 Fenetylline
      D07944 Fenetylline
      D04147 Fenethylline hydrochloride
    DG00974 Caffeine
      D00528 Caffeine
      D01453 Caffeine hydrate
      D07603 Caffeine citrate
    D01630 Propentofylline
  DG01609 Xanthine-type bronchodilator
    D00691 Dyphylline
    D02017 Oxtriphylline
    D01771 Proxyphylline
    DG01061 Theophylline
      D00371 Theophylline
      D01712 Theophylline sodium acetate
      D06103 Theophylline
      D06104 Theophylline sodium glycinate
    DG01062 Aminophylline
      D00227 Aminophylline
      D05429 Aminophylline hydrate
      D11630 Aminophylline dihydrate
    DG01063 Etamiphylline
      D07378 Etamiphylline
      D07923 Etamiphylline hydrochloride
    C07480 Theobromine
    DG01064 Bamifylline
      D07491 Bamifylline
      D03051 Bamifylline hydrochloride
    D07062 Acefylline piperazine
    D02884 Ambuphylline
    D03898 Doxofylline
    D02985 Arofylline
    D04006 Enprofylline
    D06012 Tazifylline hydrochloride
    D06291 Verofylline
  DG01094 Diphenylpyraline
    D07862 Diphenylpyraline
    D01172 Diphenylpyraline hydrochloride
    D01627 Diphenylpyraline teoclate
  D00520 Dimenhydrinate
  D03516 Cipamfylline
  D04748 Lisofylline
  D08962 Pamabrom
DG03282 Ephedrine-containing preparation
  DG00227 Ephedrine
    D00124 Ephedrine
    D01386 Ephedrine hydrochloride
    D04018 Ephedrine sulfate
  D08695 dl-Methylephedrine hydrochloride, dihydrocodeine phosphate, diprophylline, diphenhydramine salicylate, acetaminophen and bromovalerylurea
  D04342 dl-Methylephedrine hydrochloride and diprophylline
  D06791 Ephedra herb
  D06956 Goshakusan
  D07042 Maoto extract
  D02109 dl-Methylephedrine hydrochloride
  D04338 Dihydrocodeine phosphate, ephedrine hydrochloride and ammmonium chloride
DG03292 Purinergic receptor P2X 3 antagonist
  DG03083 Gefapixant
    D11349 Gefapixant
    D11693 Gefapixant citrate
  D12323 Eliapixant
  D12355 Sivopixant
  D12785 Camlipixant

Musculo-skeletal system agent:
DG02029 Muscle relaxant
  DG01696 Peripherally-acting muscle relaxant
    DG03117 Nondepolarizing neuromuscular blocking agent
      D01215 Alcuronium chloride
      DG00767 Tubocurarine
        C07547 Tubocurarine
        D02207 Tubocurarine chloride
        D08655 Tubocurarine chloride
      DG00769 Pancuronium
        C07551 Pancuronium
        D00492 Pancuronium bromide
      D02292 Gallamine triethiodide
      DG00770 Vecuronium
        C07553 Vecuronium
        D00767 Vecuronium bromide
      DG00771 Atracurium
        C07548 Atracurium
        D00758 Atracurium besylate
      D04435 Hexafluorenium bromide
      D00764 Pipecuronium bromide
      D00760 Doxacurium chloride
      D00765 Rocuronium bromide
      D00763 Mivacurium chloride
      D00759 Cisatracurium besylate
      DG00772 Botulinum toxin
        D00783 Botulinum toxin type A
        D02735 RimabotulinumtoxinB
        D11405 PrabotulinumtoxinA
        D08957 OnabotulinumtoxinA
        D09764 AbobotulinumtoxinA
        D10012 Incobotulinumtoxin A
        D10921 DaxibotulinumtoxinA
        D10949 LetibotulinumtoxinA
        D10961 NivobotulinumtoxinA
        D13185 TrenibotulinumtoxinE
      D02204 Hexamethonium bromide
      D05703 Rapacuronium bromide
      D08553 Suxethonium chloride
    DG00768 Suxamethonium
      C07546 Succinylcholine
      D00766 Succinylcholine chloride
      D02275 Suxamethonium chloride hydrate
  DG01974 Centrally acting muscle relaxant
    DG01973 Carbamate muscle relaxant
      D01824 Phenprobamate
      D00768 Carisoprodol
      D00402 Methocarbamol
      D07274 Styramate
      D07275 Febarbamate
      D00770 Chlorphenesin carbamate
      D04777 Lorbamate
    D00268 Chlormezanone
    D00771 Chlorzoxazone
    DG01252 Orphenadrine
      D08305 Orphenadrine
      D00774 Orphenadrine citrate
      D02599 Orphenadrine hydrochloride
    D00241 Baclofen
    DG00773 Tizanidine
      D08611 Tizanidine
      D00776 Tizanidine hydrochloride
    DG00774 Pridinol
      D08418 Pridinol
      D02064 Pridinol mesilate
      D08419 Pridinol hydrochloride
    DG00766 Tolperisone
      D08617 Tolperisone
      D01507 Tolperisone hydrochloride
    D07276 Thiocolchicoside
    D02595 Mephenesin
    D07277 Tetrazepam
    DG00775 Cyclobenzaprine
      D07758 Cyclobenzaprine
      D00772 Cyclobenzaprine hydrochloride
    DG00776 Eperisone
      D07898 Eperisone
      D01671 Eperisone hydrochloride
    DG00777 Fenyramidol
      D07953 Fenyramidol
      D00755 Phenyramidol hydrochloride
    D01638 Afloqualone
  DG00778 Dantrolene
    D02347 Dantrolene
    D02274 Dantrolene sodium
DG01740 Curare alkaloid
  D01215 Alcuronium chloride
  DG00767 Tubocurarine
    C07547 Tubocurarine
    D02207 Tubocurarine chloride
    D08655 Tubocurarine chloride
  D07272 Dimethyltubocurarine
DG01742 Quaternary ammonium compound type muscle relaxant
  D01215 Alcuronium chloride
  DG00768 Suxamethonium
    C07546 Succinylcholine
    D00766 Succinylcholine chloride
    D02275 Suxamethonium chloride hydrate
  DG00769 Pancuronium
    C07551 Pancuronium
    D00492 Pancuronium bromide
  D02292 Gallamine triethiodide
  DG00770 Vecuronium
    C07553 Vecuronium
    D00767 Vecuronium bromide
  DG00771 Atracurium
    C07548 Atracurium
    D00758 Atracurium besylate
  D04435 Hexafluorenium bromide
  D00764 Pipecuronium bromide
  D00760 Doxacurium chloride
  D07273 Fazadinium bromide
  D00765 Rocuronium bromide
  D00763 Mivacurium chloride
  D00759 Cisatracurium besylate
  D02204 Hexamethonium bromide
  D04303 Gantacurium chloride
  D05703 Rapacuronium bromide
  D08553 Suxethonium chloride
DG03130 Xanthin oxidase inhibitor
  DG00779 Allopurinol
    D00224 Allopurinol
    D07564 Allopurinol sodium
  D07278 Tisopurine
  DG02878 Febuxostat
    D01206 Febuxostat
    D11081 Febuxostat hydrate
  D09786 Topiroxostat
  D02365 Oxypurinol
  D02896 Amflutizole
DG02042 Uricosurics
  D00475 Probenecid
  D00449 Sulfinpyrazone
  D01056 Benzbromarone
  D07279 Isobromindione
  DG01388 Lesinurad
    D09921 Lesinurad
    D09922 Lesinurad sodium
DG03334 Urate transporter inhibitor
  D01056 Benzbromarone
  DG01388 Lesinurad
    D09921 Lesinurad
    D09922 Lesinurad sodium
  D11071 Dotinurad
  D11129 Verinurad
  D13063 Pozdeutinurad
DG03232 Osteoporosis agent
  DG01600 Bisphosphonate
    DG00780 Etidronic acid
      D02373 Etidronic acid
      D00314 Etidronate disodium
    DG00781 Clodronic acid
      D03545 Clodronic acid
      D03544 Clodronate disodium
      D07720 Clodronic acid disodium salt
    DG00782 Pamidronic acid
      D07281 Pamidronic acid
      D00941 Pamidronate disodium
    DG00783 Alendronic acid
      D07119 Alendronic acid
      D00939 Alendronate sodium
    DG00784 Tiludronic acid
      D08599 Tiludronic acid
      D02285 Tiludronate disodium
    DG00785 Ibandronic acid
      D08056 Ibandronic acid
      D04486 Ibandronate sodium
    DG00786 Risedronic acid
      D08484 Risedronic acid
      D00942 Risedronate sodium
      D03234 Sodium risedronate hydrate
      D11570 Risedronate sodium monohydrate
    DG00787 Zoledronic acid
      D08689 Zoledronic acid
      D01968 Zoledronic acid
      D06378 Zoledronate disodium
      D06379 Zoledronate trisodium
      D10515 Zoledronic acid hemipentahydrate
    D09198 Minodronic acid hydrate
    DG01266 Incadronic acid
      D08073 Incadronic acid
      D07123 Incadronate disodium hydrate
    DG01599 Medronic acid
      D04887 Medronic acid
      D04886 Medronate disodium
    D03188 Butedronate tetrasodium
    D05497 Piridronate sodium
  D03684 Denosumab
  D01338 Ipriflavone
  D00105 Estradiol
  D00185 Estriol
  DG00476 Raloxifene
    D08465 Raloxifene
    D02217 Raloxifene hydrochloride
    D10606 Raloxifene hydrochloride hydrate
  D03062 Bazedoxifene acetate
  DG00512 Teriparatide
    D06078 Teriparatide
    D03358 Teriparatide acetate
    D06546 Teriparatide acetate
  DG03050 Abaloparatide
    D10885 Abaloparatide
    D11563 Abaloparatide acetate
  D03287 Elcatonin
  D00249 Calcitonin salmon
  D00937 Calcium phosphate, dihydrate, dibasic
  D01518 Alfacalcidol
  D00129 Calcitriol
  D01375 Methenolone acetate
  D10156 Romosozumab
  D00100 Menatetrenone
  D10841 Alendronic acid and colecalciferol
  D04454 Testosterone enanthate and estradiol valerate
  D09187 Estradiol and levonorgestrel
  D01598 Calcium L-aspartate hydrate
  D07578 Eldecalcitol

Dermatological agent:
DG03243 Atopic dermatitis agent
  D01272 Clobetasol propionate
  D01327 Diflorasone diacetate
  D02032 Betamethasone butyrate propionate
  D01637 Betamethasone dipropionate
  D01764 Diflucortolone valerate
  D00325 Fluocinonide
  D01387 Amcinonide
  D00690 Mometasone furoate
  D01266 Difluprednate
  D01886 Hydrocortisone probutate
  D01357 Betamethasone valerate
  D01825 Fluocinolone acetonide
  D01632 Dexamethasone dipropionate
  D01948 Dexamethasone valerate
  D01434 Deprodone propionate
  D01273 Clobetasone butyrate
  D01619 Hydrocortisone butyrate
  D00983 Triamcinolone acetonide
  D01820 Alclometasone dipropionate
  D00292 Dexamethasone
  D03301 Prednisolone valerate acetate
  D08733 Dexamethasone and glyteer
  D00244 Betamethasone
  D00407 Methylprednisolone
  D00385 Triamcinolone
  D00088 Hydrocortisone
  D00973 Cortisone acetate
  D00975 Dexamethasone sodium phosphate
  D00979 Methylprednisolone acetate
  D01239 Prednisolone sodium succinate
  D00978 Hydrocortisone sodium succinate
  D01122 Ibuprofen piconol
  D00452 Suprofen
  D01823 Ufenamate
  D01594 Bendazac
  D00107 Tacrolimus
  D00184 Cyclosporine
  D11046 Delgocitinib
  D10308 Baricitinib
  D11048 Upadacitinib hydrate
  D11400 Abrocitinib
  D11314 Difamilast
  D10354 Dupilumab
  D11080 Nemolizumab
  D01192 Olopatadine hydrochloride
  D01324 Mequitazine
  D01773 Oxatomide
  D00664 Cetirizine hydrochloride
  D08118 Levocetirizine dihydrochloride
  D00364 Loratadine
  D00659 Azelastine hydrochloride
  D01478 Ebastine
  D01713 Epinastine hydrochloride
  D00671 Fexofenadine hydrochloride
  D03693 Desloratadine
  D08497 Rupatadine fumarate
  D09570 Bilastine
  D02249 Emedastine difumarate
  D01096 Hydroxyzine pamoate
  D01654 Bepotastine besylate
  D02027 Tranilast
  D01423 Suplatast tosilate
  D08806 Histamine dihydrochloride and human normal immunoglobulin
  D00006 Pyridoxal phosphate hydrate
  D00023 Urea

Ophthalmic agent:
DG03201 Intraocular pressure lowering agent
  DG01129 Dipivefrine
    D02349 Dipivefrin
    D01017 Dipivefrin hydrochloride
  DG01130 Apraclonidine
    D07461 Apraclonidine
    D01008 Apraclonidine hydrochloride
  DG00442 Brimonidine
    D07540 Brimonidine
    D02076 Brimonidine tartrate
  DG00992 Pilocarpine
    D00525 Pilocarpine
    D02200 Pilocarpine hydrochloride
    D05478 Pilocarpine nitrate
    D08376 Pilocarpine borate
  D00524 Carbachol
  D01228 Distigmine bromide
  DG01131 Ecothiopate
    C06975 Echothiophate
    D02193 Echothiophate iodide
  D00667 Demecarium bromide
  DG01132 Physostigmine
    D00196 Physostigmine
    D02418 Physostigmine salicylate
    D03826 Physostigmine sulfate
  D00043 Isoflurophate
  D02750 Aceclidine
  DG01133 Acetylcholine
    C01996 Acetylcholine
    D00999 Acetylcholine chloride
  D10529 Paraoxon
  DG01134 Acetazolamide
    D00218 Acetazolamide
    D01196 Acetazolamide sodium
  D00518 Dichlorphenamide
  DG01135 Dorzolamide
    D07871 Dorzolamide
    D00653 Dorzolamide hydrochloride
  D00652 Brinzolamide
  D00655 Methazolamide
  DG00306 Timolol
    D08600 Timolol
    D00378 Timolol
    D00603 Timolol maleate
  DG00315 Betaxolol
    D07526 Betaxolol
    D00598 Betaxolol hydrochloride
  DG01136 Levobunolol
    D08115 Levobunolol
    D01025 Levobunolol hydrochloride
  DG01137 Metipranolol
    D02374 Metipranolol
    D02081 Metipranolol hydrochloride
  DG00308 Carteolol
    D07624 Carteolol
    D00599 Carteolol hydrochloride
  DG01138 Befunolol
    D07496 Befunolol
    D01512 Befunolol hydrochloride
  D01691 Nipradilol
  DG01316 Bunazosin
    D07550 Bunazosin
    D01887 Bunazosin hydrochloride
  D00356 Latanoprost
  DG01139 Unoprostone
    D08661 Unoprostone
    D01452 Isopropyl unoprostone
  DG03267 Bimatoprost
    D02724 Bimatoprost
    D12599 Bimatoprost grenod
  D01964 Travoprost
  D06274 Tafluprost
  D10441 Latanoprostene bunod
  DG02831 Omidenepag
    D10965 Omidenepag
    D10966 Omidenepag isopropyl
  DG00258 Guanethidine
    D08030 Guanethidine
    D02237 Guanethidine sulfate
    D04382 Guanethidine monosulfate
  DG01140 Dapiprazole
    D07775 Dapiprazole
    D03648 Dapiprazole hydrochloride
  DG02692 Netarsudil
    D11030 Netarsudil
    D11031 Netarsudil mesylate
  D10463 Ripasudil hydrochloride hydrate
  D11558 Netarsudil and latanoprost
  DG03030 Combination of carbonic anhydrase inhibitor and beta blocker
    D08493 Dorzolamide hydrochloride and timolol maleate
    D10298 Brimonidine tartrate and timolol maleate
    D10512 Brinzolamide and timolol maleate
  D10854 Brinzolamide and brimonidine tartrate
  DG03031 Combination of prostaglandin derivative and beta blocker
    D07505 Latanoprost and timolol maleate
    D09815 Travoprost and timolol maleate
    D10569 Tafluprost and timolol maleate
    D10840 Bimatoprost and timolol
    D10804 Carteolol and latanoprost
  D12437 Ripasudil hydrochloride and brimonidine tartrate

Metabolizing enzyme substrate:
DG01891 CYP1A1 substrate
  DG00061 Granisetron
    D04370 Granisetron
    D00677 Granisetron hydrochloride
  D09572 Riociguat
  D09785 Delamanid
  DG03348 Sevabertinib
    D13098 Sevabertinib
    D13116 Sevabertinib hydrate
  DG01926 Copanlisib
    D10867 Copanlisib
    D10797 Copanlisib hydrochloride
    D10798 Copanlisib hydrochloride hydrate
  DG00727 Anagrelide
    D07455 Anagrelide
    D02933 Anagrelide hydrochloride
    D10255 Anagrelide hydrochloride hydrate
  DG00778 Dantrolene
    D02347 Dantrolene
    D02274 Dantrolene sodium
  D11406 Risdiplam
  D04641 Istradefylline
DG01892 CYP1A2 substrate
  DG00046 Alosetron
    D07129 Alosetron
    D02829 Alosetron hydrochloride
  DG00060 Ondansetron
    D00456 Ondansetron
    D00678 Ondansetron hydrochloride hydrate
  DG00064 Palonosetron
    D07175 Palonosetron
    D05343 Palonosetron hydrochloride
  DG00103 Fenfluramine
    D07945 Fenfluramine
    D04148 Fenfluramine hydrochloride
  DG00155 Clopidogrel
    D07729 Clopidogrel
    D00769 Clopidogrel bisulfate
    D10823 Clopidogrel hydrochloride
    D10824 Clopidogrel besilate
  D10513 Clopidogrel sulfate and aspirin
  DG00196 Lidocaine
    D00358 Lidocaine
    D02086 Lidocaine hydrochloride
    D08127 Lidocaine hydrochloride monohydrate
  DG00197 Mexiletine
    D08215 Mexiletine
    D00639 Mexiletine hydrochloride
  DG00200 Propafenone
    D08435 Propafenone
    D00640 Propafenone hydrochloride
  DG00305 Propranolol
    D08443 Propranolol
    D00483 Propranolol hydrochloride
  DG00321 Carvedilol
    D00255 Carvedilol
    D03415 Carvedilol phosphate
  DG00375 Terbinafine
    D02375 Terbinafine
    D02219 Terbinafine hydrochloride
  DG00937 Doxepin
    D07875 Doxepin
    D00814 Doxepin hydrochloride
  D05744 Roflumilast
  DG00974 Caffeine
    D00528 Caffeine
    D01453 Caffeine hydrate
    D07603 Caffeine citrate
  D11976 Fezolinetant
  DG00620 Norfloxacin
    D00210 Norfloxacin
    D08287 Norfloxacin nicotinate
  D04859 Maribavir
  DG00711 Erlotinib
    D07907 Erlotinib
    D04023 Erlotinib hydrochloride
  DG01414 Selumetinib
    D09666 Selumetinib
    D10024 Selumetinib sulfate
  DG01366 Momelotinib
    D10315 Momelotinib
    D10358 Momelotinib dihydrochloride
    D10889 Momelotinib hydrochloride hydrate
  DG03113 Vorasidenib
    D11834 Vorasidenib
    D11835 Vorasidenib citrate
  DG00727 Anagrelide
    D07455 Anagrelide
    D02933 Anagrelide hydrochloride
    D10255 Anagrelide hydrochloride hydrate
  D11817 Deucravacitinib
  DG03114 Deuruxolitinib
    D11866 Deuruxolitinib
    D11867 Deuruxolitinib phosphate
  D01583 Pirfenidone
  D08976 Pomalidomide
  D11576 Naproxen and esomeprazole magnesium
  DG00773 Tizanidine
    D08611 Tizanidine
    D00776 Tizanidine hydrochloride
  DG00778 Dantrolene
    D02347 Dantrolene
    D02274 Dantrolene sodium
  DG00806 Ropivacaine
    D08490 Ropivacaine
    D04048 Ropivacaine hydrochloride
  DG00807 Levobupivacaine
    D08116 Levobupivacaine
    D01287 Levobupivacaine hydrochloride
  D02740 Lidocaine and prilocaine
  DG00837 Naratriptan
    D08255 Naratriptan
    D00674 Naratriptan hydrochloride
  D00415 Zolmitriptan
  D05928 Stiripentol
  DG00862 Ropinirole
    D08489 Ropinirole
    D00784 Ropinirole hydrochloride
  DG00865 Rasagiline
    D08469 Rasagiline
    D02562 Rasagiline mesylate
    D10829 Rasagiline tartrate
  DG00897 Loxapine
    D02340 Loxapine
    D00794 Loxapine succinate
    D08148 Loxapine hydrochloride
  D00283 Clozapine
  DG00898 Olanzapine
    D00454 Olanzapine
    D06623 Olanzapine pamoate
  DG03100 Asenapine
    D11769 Asenapine
    D02995 Asenapine maleate
  DG00922 Zolpidem
    D08690 Zolpidem
    D00706 Zolpidem tartrate
  D08170 Melatonin
  D02689 Ramelteon
  D09388 Tasimelteon
  DG00926 Dexmedetomidine
    D00514 Dexmedetomidine
    D01205 Dexmedetomidine hydrochloride
  DG00928 Imipramine
    D08070 Imipramine
    D00815 Imipramine hydrochloride
    D08071 Imipramine pamoate
  DG00929 Clomipramine
    D07727 Clomipramine
    D00811 Clomipramine hydrochloride
  DG00934 Amitriptyline
    D07448 Amitriptyline
    D00809 Amitriptyline hydrochloride
  DG00951 Mianserin
    D08216 Mianserin
    D01358 Mianserin hydrochloride
  DG02838 Mirtazapine
    D00563 Mirtazapine
    D11056 Mirtazapine hydrate
  DG00962 Duloxetine
    D07880 Duloxetine
    D01179 Duloxetine hydrochloride
  DG00982 Tacrine
    D08555 Tacrine
    D02068 Tacrine hydrochloride
  D00775 Riluzole
  D08575 Tetrabenazine
  D10687 Abametapir
  D02017 Oxtriphylline
  DG01061 Theophylline
    D00371 Theophylline
    D01712 Theophylline sodium acetate
    D06103 Theophylline
    D06104 Theophylline sodium glycinate
  DG01062 Aminophylline
    D00227 Aminophylline
    D05429 Aminophylline hydrate
    D11630 Aminophylline dihydrate
  DG01239 Ramosetron
    D08466 Ramosetron
    D02016 Ramosetron hydrochloride
  DG01333 Sarpogrelate
    D08508 Sarpogrelate
    D01624 Sarpogrelate hydrochloride
  DG03325 Diazoxide
    D00294 Diazoxide
    D12987 Diazoxide choline
  D04052 Epinephrine and lidocaine hydrochloride
  D04813 Lidocaine hydrochloride and epinephrine bitartrate
  D11314 Difamilast
  D11553 Lidocaine and tetracaine
  D11851 Butalbital, acetaminophen, caffeine and codeine phosphate
DG01638 CYP2A6 substrate
  DG00006 Metronidazole
    D00409 Metronidazole
    D05016 Metronidazole hydrochloride
    D05017 Metronidazole phosphate
    D08214 Metronidazole benzoate
  DG00675 Cyclophosphamide
    D07760 Cyclophosphamide
    D00287 Cyclophosphamide
  D01244 Tegafur
  D08870 Belinostat
  DG03078 Elacestrant
    D11671 Elacestrant
    D11672 Elacestrant hydrochloride
  D00964 Letrozole
  D11573 Oxycodone and ibuprofen
  D11150 Cenobamate
  DG00864 Selegiline
    D03731 Selegiline
    D00785 Selegiline hydrochloride
  DG00926 Dexmedetomidine
    D00514 Dexmedetomidine
    D01205 Dexmedetomidine hydrochloride
  DG00965 Vortioxetine
    D10184 Vortioxetine
    D10185 Vortioxetine hydrobromide
    D12544 Vortioxetine hemihydrobromide
  DG00992 Pilocarpine
    D00525 Pilocarpine
    D02200 Pilocarpine hydrochloride
    D05478 Pilocarpine nitrate
    D08376 Pilocarpine borate
  DG00994 Nicotine
    D03365 Nicotine
    D05156 Nicotine bitartrate
    D05157 Nicotine polacrilex
